Regulon: RcnR regulon
Species: Escherichia coli str. K-12 substr. MG1655
Database: RegPrecise 3
Biological process: Cobalt resistance; Nickel resistance
Effector: Nickel ion, (Ni2+); Cobalt ion, (Co2+)
Regulator family: CsoR
Regulator locus tag: b2105
Regulog: RcnR - Enterobacteriales
Regulator type: Transcription factor
Regulation mode: repressor
Size: 2 genes in 2 operons
Method: comparative genomics reconstruction; positions are relative to the first gene's start codon

Regulated operons:
Operon rcnR
  Sites: TACTCCCCCCCAGTA at -83 (score 5.4); TACTACCCCCCAGTA at -63 (score 5.2)
  rcnR (b2105): Cobalt and nickel resistance transcriptional regulator RcnR
Operon rcnA
  Sites: TACTGGGGGGTAGTA at -72 (score 5.2); TACTGGGGGGGAGTA at -52 (score 5.4)
  rcnA (b2106): Nickel/cobalt efflux transporter RcnA
